Operon: rdcAB
Species: Escherichia coli K-12 MG1655
Database: RegulonDB 14.5
Location: 4327135-4330238, forward strand
Promoter sequences: the transcription start is the capital letter

Genes in order:
1. rdcA (b4109): regulator of diguanylate cyclase RdcA
2. rdcB (b4110): regulator of diguanylate cyclase RdcB

Transcription units:
- rdcA, rdcB, from promoter rdcAp2 (sigma28), start -71 from rdcA, sequence atttattctgataaaaaacaacacactaaatataaaattatttcttgcagtaattataaaAgccgaaaacagaactcaaaa. Weak evidence.
- rdcA, rdcB, from promoter rdcAp1 (sigma28), start -56 from rdcA, sequence aaacaacacactaaatataaaattatttcttgcagtaattataaaagccgaaaacagaacTcaaaaacaatctggctaaat. Weak evidence.
